D-carnitine degradation I

Source: MetaCyc pathway diagram

Processes:
1. D-carnitine + NAD+ <=> 3-dehydrocarnitine + H+ + NADH
   catalysed by: D-carnitine dehydrogenase (needs or is activated by Mg2+) (inhibited by p-chloromercuribenzoate, Ag+, N-ethylmaleimide, Cu2+, Hg2+)
2. 3-dehydrocarnitine + H+ => trimethylaminoacetone + CO2
3. trimethylaminoacetone + 2 NAD+ + H2O + O2 => 2 NADH + CO2 + 3 H+ + glycine betaine

Identifier: PWY-7471
